# spindle-defective protein 2
KEGG ortholog K16722
Symbol: SPD2

Functional classification:
KEGG Orthology (KO) > Brite Hierarchies > Protein families: genetic information processing > Chromosome and associated proteins
Chromosome and associated proteins > Eukaryotic type > Centrosome formation proteins > Centrosome duplication proteins > Centriole replication proteins

Genes in model organisms:
Caenorhabditis elegans (nematode): spd-2

References:
Kemp CA et al. Centrosome maturation and duplication in C. elegans require the coiled-coil protein SPD-2. Dev Cell 6:511-23 (2004) doi:10.1016/S1534-5807(04)00066-8
Pelletier L et al. The Caenorhabditis elegans centrosomal protein SPD-2 is required for both pericentriolar material recruitment and centriole duplication. Curr Biol 14:863-73 (2004) doi:10.1016/j.cub.2004.04.012
